Possible Homo sapiens genes, matched automatically to the figure's text: NLRX1, NLRC3, NLRP12, TRAF6, TRAF3, MAVS, IRAK1, TBK1

Caption: Negative regulatory NLR functions during viral infection. Three negative regulatory NLRs, NLRC3, NLRP12 and NLRX1, have been described. Upon stimulation with virus-associated PAMPs or DAMPs, NLRC3 blocks the association and migration of the STING/TGF-β-activated kinase 1 (TAK1) complex, resulting in downregulation of IFN production responsible for keeping virus replication in check. NLRX1 is uniquely localized at the mitochondria, which facilitates its inhibitory association with MAVS and retinoic acid-inducible gene I (RIG-I). This results in dampening of IFN production. NLRX1 also interacts directly with TRAF6 to act as an inhibitor of NF-κB signalling. Additional functions of NLRX1, such as modulation of autophagy and ROS, also have implications in host defence against viral pathogens. NLRP12 is capable of suppressing elements of the NF-κB pathway and may have a role in regulation of the host immune response following viral infection. IRAK1, IL-1 receptor-associated kinase 1; NIK, NF-κB-inducing kinase; TBK1, TANK-binding kinase 1.
Paper: Beyond the inflammasome: regulatory NOD-like receptor modulation of the host immune response following virus exposure. Sheryl Coutermarsh-Ott, et al. J Gen Virol. 2016 Apr 1;97(Pt 4):825-838. PMC4854363, F3
Pathway figure: Negative regulatory NLR functions during viral infection
